LINC02984 (Homo sapiens): relations recorded in Comparative Toxicogenomics Database

LINC02984 is affected by methylarsonous acid [PMID 23487506].